ZKSCAN8 (Homo sapiens): relations recorded in Comparative Toxicogenomics Database

ZKSCAN8 is affected by FR900359 [PMID 37730182]; Resveratrol [PMID 23557933]; aflatoxin B1 [PMID 27153756]; benzo[a]pyrene [PMID 20106945]; bisphenol A [PMID 31601247]; caffeine [PMID 35688186]; cisplatin [PMID 27594783]; coumarin [PMID 35688186]; dicrotophos [PMID 28302478]; kojic acid [PMID 16595896]; ozone [PMID 35430440]; perfluorooctane-1-sulfonic acid [PMID 27153767]; sodium arsenite [PMID 29301061, 34032870]; urethane [PMID 28818685].